Curated chemical-gene interactions, Comparative Toxicogenomics Database
Organism: Rattus norvegicus

The compound results in increased activity of protein:
- Cftr (PMID 15872007)

The compound results in increased secretion of protein:
- Gast (PMID 19208342)

The compound results in increased expression of mRNA:
- Lpl (PMID 9032464)

Interactions in context:
- [the compound co-treated with CGB3 protein] results in increased chemical synthesis of Cyclic AMP (PMID 2153673)
- [the compound co-treated with CGB3 protein] results in increased chemical synthesis of Testosterone (PMID 2153673)
- CRH protein inhibits the reaction [[the compound co-treated with CGB3 protein] results in increased chemical synthesis of Cyclic AMP] (PMID 2153673)
- CRH protein inhibits the reaction [[the compound co-treated with CGB3 protein] results in increased chemical synthesis of Testosterone] (PMID 2153673)
- Tetradecanoylphorbol Acetate inhibits the reaction [[the compound co-treated with CGB3 protein] results in increased chemical synthesis of Cyclic AMP] (PMID 2153673)
- Tetradecanoylphorbol Acetate inhibits the reaction [[the compound co-treated with CGB3 protein] results in increased chemical synthesis of Testosterone] (PMID 2153673)
- CRH protein inhibits the reaction [the compound results in increased chemical synthesis of Cyclic AMP] (PMID 2153673)
- CRH protein inhibits the reaction [the compound results in increased chemical synthesis of Testosterone] (PMID 2153673)
- the compound inhibits the reaction [arsenite results in increased expression of CRYAB protein] (PMID 8769853)
- TAC1 protein alternative form inhibits the reaction [the compound results in increased secretion of Water] (PMID 11040190)
- TAC1 protein inhibits the reaction [the compound results in increased secretion of Water] (PMID 11040190)

Effects on cell and tissue processes:
- the compound inhibits the reaction [Theophylline results in increased lipid catabolic process], in Epididymis, Adipose Tissue (PMID 1193734)
- the compound results in increased lipid catabolic process, in Epididymis, Adipose Tissue (PMID 1193734)
- Phenoxybenzamine inhibits the reaction [the compound results in increased lipid catabolic process], in Epididymis, Adipose Tissue (PMID 1193734)
- Phentolamine inhibits the reaction [the compound results in increased lipid catabolic process], in Epididymis, Adipose Tissue (PMID 1193734)
- the compound results in increased positive regulation of guanylate cyclase activity, in Intestinal Mucosa, Cell Line (PMID 29262310)
- the compound results in increased positive regulation of nitric oxide biosynthetic process, in Intestinal Mucosa, Cell Line (PMID 29262310)

Compound: Cholera Toxin (MeSH D002772)
